Caption: The effect of TAAR1 on the activation of the Rho/ROCK pathway and the internalization of dopamine and glutamate neuronal transporters. Note: DAT – dopamine neuronal transporter, EAAT3 - glutamate neuronal transporters
Paper: Trace Amine-associated Receptor 1: Role in the Implementation of Neuroprotective Signaling Pathways. Mikhail Voevoda, et al. Int J Mol Cell Med. 2025;14(4). PMC13092835, F4
Pathway figure: Effect of TAAR1 on the activation of the Rho/ROCK pathway and the internalization of dopamine and glutamate neuronal transporters
